Text mining of the figure suggests these Homo sapiens genes: ACF, APC, FAP

Caption: Sporadic traditional/CIN/suppressor pathway: sequential pathological stages and molecular events.
Paper: Colorectal carcinogenesis: Road maps to cancer. Daniel L Worthley, et al. World J Gastroenterol. 2007 Jul 28;13(28):3784-3791. PMC4611209, F1
Pathway figure: Sporadic traditional/CIN/suppressor pathway: sequential pathological stages and molecular events
